Pcdhb12 (MGI:MGI:2136747)
Organism: Mus musculus
Type: Gene Ontology causal activity model

Annotated activities:
- Pcdhb12 has no recorded molecular function [GO_REF:0000015]
Other statements:
- Pcdhb12 (located in cell-cell junction) [PMID 8575755]
- Pcdhb12 (located in plasma membrane) [PMID 8575755]